PANK4 (pantothenate kinase 4)
Signalling relations curated in SPIKE. Organism: Homo sapiens.

- Interacts with: PEA15 (IP) [PMID 16169070]